Glyoxylate and dicarboxylate metabolism (pathway)

ModelSEED model template for microbial. Each reaction is followed by the functional roles that bring it into a model.

2 H2O2 => 2 H2O + O2 (rxn00006; conditional)
  requires: Catalase (EC 1.11.1.6) OR catalase (EC 1.11.1.6)
Tartrate => H2O + Oxaloacetate (rxn00245; conditional)
  requires: L(+)-tartrate dehydratase beta subunit (EC 4.2.1.32) OR L(+)-tartrate dehydratase alpha subunit (EC 4.2.1.32)
NAD + L-Malate <=> NADH + Oxaloacetate + H+ (rxn00248; conditional)
  requires: Malate dehydrogenase (EC 1.1.1.37), chloroplast precursor OR Malate dehydrogenase (EC 1.1.1.37), mitochondrial precursor OR Putative malate dehydrogenase (EC 1.1.1.37), similar to archaeal MJ1425 OR Malate dehydrogenase (EC 1.1.1.37) OR malate dehydrogenase (EC 1.1.1.37)
H2O + Acetyl-CoA + Oxaloacetate => CoA + H+ + Citrate (rxn00256; conditional)
  requires: Citrate synthase, mitochondrial precursor (EC 2.3.3.1) OR Citrate synthase (si) (EC 2.3.3.1)
2 Acetyl-CoA <=> CoA + Acetoacetyl-CoA (rxn00178; conditional)
  requires: 3-ketoacyl-CoA thiolase [isoleucine degradation] (EC 2.3.1.16) OR 3-ketoacyl-CoA thiolase (EC 2.3.1.16) OR Acetyl-CoA acetyltransferase (EC 2.3.1.9)
NADP + (R)-3-Hydroxybutanoyl-CoA <=> NADPH + H+ + Acetoacetyl-CoA (rxn01453; conditional)
  requires: Acetoacetyl-CoA reductase (EC 1.1.1.36) OR acetoacetyl-CoA reductase (EC 1.1.1.36)
4-Hydroxy-2-oxoglutarate <=> Pyruvate + Glyoxalate (rxn00328; conditional)
  requires: (2-dehydro-3-deoxyphosphogluconate aldolase (EC 4.1.2.14) AND 4-Hydroxy-2-oxoglutarate aldolase (EC 4.1.3.16)) OR 4-hydroxy-2-oxoglutarate aldolase (EC 4.1.3.16)
2 Glyoxalate + H+ => CO2 + Tartronate semialdehyde (rxn00010; conditional)
  requires: Glyoxylate carboligase (EC 4.1.1.47)
Hydroxypyruvate <=> Tartronate semialdehyde (rxn01015; conditional)
  requires: Hydroxypyruvate isomerase (EC 5.3.1.22)
NAD + Glycerate <=> NADH + H+ + Tartronate semialdehyde (rxn01280; conditional)
  requires: 2-hydroxy-3-oxopropionate reductase (EC 1.1.1.60)
NADP + Glycerate <=> NADPH + H+ + Tartronate semialdehyde (rxn01281; conditional)
  requires: 2-hydroxy-3-oxopropionate reductase (EC 1.1.1.60)
H2O + Acetyl-CoA + Glyoxalate => CoA + H+ + L-Malate (rxn00330; conditional)
  requires: Malate synthase (EC 2.3.3.9) OR Malate synthase G (EC 2.3.3.9)
NADP + Glycolate <=> NADPH + Glyoxalate + H+ (rxn00324; conditional)
  requires: (Glyoxylate reductase (EC 1.1.1.26) AND Hydroxypyruvate reductase (EC 1.1.1.81)) OR glyoxylate reductase (NADP+) (EC 1.1.1.79)
O2 + Glycolate => H2O2 + Glyoxalate (rxn00333; conditional)
  requires: Glycolate oxidase (EC 1.1.3.15) OR (Glycolate dehydrogenase (EC 1.1.99.14), subunit GlcD AND Predicted glycolate dehydrogenase, 2-subunit type (EC 1.1.99.14), iron-sulfur subunit GlcF) OR (S)-2-hydroxy-acid oxidase (EC 1.1.3.15)
H2O + O2 + Glyoxalate <=> H2O2 + H+ + Oxalate (rxn00325; conditional)
O2 + 2 H+ + Oxalate <=> 2 CO2 + H2O2 (rxn00204; conditional)
CO2 + 2-Hydroxy-3-oxoadipate <=> 2-Oxoglutarate + Glyoxalate + H+ (rxn00332; conditional)
NADP + CoA + Glyoxalate <=> NADPH + H+ + Oxalyl-CoA (rxn00326; conditional)
H+ + Oxalyl-CoA <=> CO2 + Formyl-CoA (rxn01395; conditional)
H2O + Formyl-CoA <=> CoA + Formate + H+ (rxn00372; conditional)
3-Oxalomalate <=> Oxaloacetate + Glyoxalate (rxn00334; conditional)
NAD + Glycolate <=> NADH + Glyoxalate + H+ (rxn00512; conditional)
  requires: (Glyoxylate reductase (EC 1.1.1.26) AND Hydroxypyruvate reductase (EC 1.1.1.81)) OR glyoxylate reductase (EC 1.1.1.26) OR glycerate dehydrogenase (EC 1.1.1.29)
Isocitrate <=> Succinate + Glyoxalate (rxn00336; conditional)
  requires: Isocitrate lyase (EC 4.1.3.1)
Glyoxalate + Propionyl-CoA <=> L-erythro-3-Methylmalyl-CoA (rxn00682; conditional)
  requires: malyl-CoA lyase (EC 4.1.3.24)
L-erythro-3-Methylmalyl-CoA <=> H2O + Mesaconyl-CoA (rxn03440; conditional)
ATP + Formate <=> ADP + Formyl phosphate (rxn00370; conditional)
NAD + Formate => NADH + CO2 (rxn00371; conditional)
  requires: Formate dehydrogenase N gamma subunit (EC 1.2.1.2) OR Formate dehydrogenase N alpha subunit (EC 1.2.1.2) OR Formate dehydrogenase N beta subunit (EC 1.2.1.2) OR Putative formate dehydrogenase oxidoreductase protein OR Formate dehydrogenase related protein OR Formate dehydrogenase O alpha subunit (EC 1.2.1.2) OR Formate dehydrogenase O gamma subunit (EC 1.2.1.2) OR Formate dehydrogenase O beta subunit (EC 1.2.1.2) OR Anaerobic dehydrogenases, typically selenocysteine-containing OR NAD-dependent formate dehydrogenase (EC 1.2.1.2) OR Formate dehydrogenase chain D (EC 1.2.1.2)
H2O + Formamide <=> NH3 + Formate (rxn00374; conditional)
H2O + N-Formyl-L-glutamate <=> L-Glutamate + Formate (rxn00375; conditional)
  requires: N-formylglutamate deformylase (EC 3.5.1.68) OR N-formylglutamate deformylase (EC 3.5.1.68) [alternative form]
ATP + NH3 + L-Glutamate => ADP + Phosphate + L-Glutamine + H+ (rxn00187; conditional)
  requires: Putative glutamine synthetase, Rickettsiales type (EC 6.3.1.2) OR Glutamine synthetase (EC 6.3.1.2) OR Glutamine synthetase, clostridia type (EC 6.3.1.2) OR Glutamine synthetase type III, GlnN (EC 6.3.1.2) OR Glutamine synthetase type I (EC 6.3.1.2) OR Glutamine synthetase type II, eukaryotic (EC 6.3.1.2)
H2O + N-Formyl-L-aspartate <=> L-Aspartate + Formate (rxn00376; conditional)
H2O + N-Formyl-L-methionine <=> Formate + L-Methionine (rxn00455; conditional)
L-methylmalonyl-CoA <=> Succinyl-CoA (rxn00602; conditional)
  requires: Methylmalonyl-CoA mutase (EC 5.4.99.2)
Succinyl-CoA + Oxalate <=> Succinate + Oxalyl-CoA (rxn01136; conditional)
ATP + CoA + Oxalate <=> PPi + AMP + Oxalyl-CoA (rxn01135; conditional)
H2O + 10-Formyltetrahydrofolate => Formate + H+ + Tetrahydrofolate (rxn00691; conditional)
  requires: Formyltetrahydrofolate deformylase (EC 3.5.1.10)
NAD + Glycine + Tetrahydrofolate <=> NADH + CO2 + NH3 + 5-10-Methylenetetrahydrofolate (rxn00908; conditional)
CoA + H+ + 3-Ethylmalate <=> H2O + Glyoxalate + Butyryl-CoA (rxn00876; conditional)
CoA + H+ + 3-Propylmalate <=> H2O + Glyoxalate + Pentanoyl-CoA (rxn02178; conditional)
D-threo-Isocitric acid <=> Succinate + Glyoxalate (rxn15045; conditional)
D-erythro-Isocitric acid <=> Succinate + Glyoxalate (rxn15046; gapfilling)
Malyl-CoA <=> Acetyl-CoA + Glyoxalate (rxn00331; conditional)
  requires: Malyl-CoA lyase (EC 4.1.3.24) OR malyl-CoA lyase (EC 4.1.3.24)
ATP + CoA + L-Malate <=> ADP + Phosphate + Malyl-CoA (rxn00934; conditional)
Citrate <=> H2O + cis-Aconitate (rxn00974; conditional)
  requires: Aconitate hydratase 2 (EC 4.2.1.3) OR (2-methylisocitrate dehydratase (EC 4.2.1.99) AND Aconitate hydratase (EC 4.2.1.3)) OR Aconitate hydratase large subunit (EC 4.2.1.3) OR Aconitate hydratase small subunit (EC 4.2.1.3)
Isocitrate <=> H2O + cis-Aconitate (rxn01388; conditional)
  requires: Aconitate hydratase 2 (EC 4.2.1.3) OR (2-methylisocitrate dehydratase (EC 4.2.1.99) AND Aconitate hydratase (EC 4.2.1.3)) OR Aconitate hydratase large subunit (EC 4.2.1.3) OR Aconitate hydratase small subunit (EC 4.2.1.3)
D-threo-Isocitric acid <=> H2O + cis-Aconitate (rxn15280; conditional)
D-erythro-Isocitric acid <=> H2O + cis-Aconitate (rxn15281; gapfilling)
NAD + 1,2-Ethanediol <=> NADH + H+ + Glycolaldehyde (rxn01305; conditional)
  requires: lactaldehyde reductase (EC 1.1.1.77)
H2O + NAD + Glycolaldehyde => NADH + 2 H+ + Glycolate (rxn00979; conditional)
  requires: Glycolaldehyde dehydrogenase (EC 1.2.1.21)
ATP + Propionyl-CoA + H2CO3 => ADP + Phosphate + H+ + D-methylmalonyl-CoA (rxn01355; conditional)
  requires: Propionyl-CoA carboxylase biotin-containing subunit (EC 6.4.1.3) OR Propionyl-CoA carboxylase carboxyl transferase subunit (EC 6.4.1.3)
L-methylmalonyl-CoA <=> D-methylmalonyl-CoA (rxn01996; conditional)
  requires: Methylmalonyl-CoA epimerase (EC 5.1.99.1)
H2O + N-Formylkynurenine <=> Formate + H+ + L-Kynurenine (rxn01437; conditional)
  requires: Kynurenine formamidase, bacterial (EC 3.5.1.9) OR Kynurenine formamidase (EC 3.5.1.9)
H2O + DMF <=> Formate + (CH3)2NH (rxn01817; conditional)
Tartrate <=> meso-Tartrate (rxn01848; conditional)
NAD + meso-Tartrate <=> NADH + H+ + Dihydroxyfumarate (rxn01846; conditional)
CO2 + Hydroxypyruvate <=> H+ + Dihydroxyfumarate (rxn01012; gapfilling)
H+ + Hydroxypyruvate <=> CO2 + Glycolaldehyde (rxn01014; conditional)
H2O + trans-2,3-Epoxysuccinate <=> meso-Tartrate (rxn01849; conditional)
NAD + meso-Tartrate <=> NADH + H+ + Oxaloglycolate (rxn01847; conditional)
  requires: (Tartrate decarboxylase (EC 4.1.1.73) AND D-malic enzyme (EC 1.1.1.83)) OR tartrate dehydrogenase (EC 1.1.1.93)
NAD + CO2 + Glycerate <=> NADH + 2 H+ + Oxaloglycolate (rxn01283; conditional)
  requires: oxaloglycolate reductase (decarboxylating) (EC 1.1.1.92)
(R)-3-Hydroxybutanoyl-CoA <=> H2O + Crotonyl-CoA (rxn02168; conditional)
  requires: 3-hydroxybutyryl-CoA dehydratase (EC 4.2.1.55)
NADP + Ethylmalonyl-CoA <=> NADPH + CO2 + Crotonyl-CoA (rxn16150; conditional)
O2 + D-Ribulose 1,5-bisphosphate <=> 2 H+ + 3-Phosphoglycerate + 2-Phosphoglycolate (rxn02251; conditional)
H2O + 2-Phosphoglycolate => Phosphate + Glycolate (rxn00980; conditional)
  requires: Phosphoglycolate phosphatase (EC 3.1.3.18)
NAD + Tartrate <=> NADH + H+ + Oxaloglycolate (rxn04143; conditional)
  requires: (Tartrate decarboxylase (EC 4.1.1.73) AND D-malic enzyme (EC 1.1.1.83)) OR tartrate dehydrogenase (EC 1.1.1.93)
NADP + CO2 + Glycerate <=> NADPH + 2 H+ + Oxaloglycolate (rxn01284; conditional)
  requires: oxaloglycolate reductase (decarboxylating) (EC 1.1.1.92)
H2O + N-Formyl-L-methionylaminoacyl-tRNA <=> Formate + L-Methionylaminoacyl-tRNA (rxn06631; conditional)
Formate + 2 Ferricytochrome b1 <=> CO2 + H+ + 2 Ferrocytochrome b1 (rxn11978; conditional)
Ethylmalonyl-CoA <=> (2R)-Ethylmalonyl-CoA (rxn16825; conditional)
(2R)-Ethylmalonyl-CoA <=> (2S)-Methylsuccinyl-CoA (rxn16151; gapfilling)
A + (2S)-Methylsuccinyl-CoA <=> Mesaconyl-CoA + AH2 (rxn16152; conditional)
H+ + Oxalate <=> CO2 + Formate (rxn00373; conditional)
H+ + Dihydroxyfumarate <=> CO2 + Tartronate semialdehyde (rxn02242; conditional)
Dihydroxyfumarate <=> Oxaloglycolate (rxn02243; gapfilling)
2 L-Glutamate + 2 Oxidizedferredoxin <=> 2-Oxoglutarate + L-Glutamine + 2 H+ + 2 Reducedferredoxin (rxn12822; conditional)
  requires: Ferredoxin-dependent glutamate synthase (EC 1.4.7.1)